Telavancin Action Pathway (SMP0125876, PW127448)

Organism: Staphylococcus aureus
Category: Metabolite Pathway / Drug Action

Summary:
Telavancin is an antibacterial agent used in the treatment of complicated skin and skin structure infections and types of hospital-acquired bacterial pneumonia. Telavancin is a semi-synthetic derivative of vanocymycin that has bactericidal activity against Methicillin-resistant Staphylococcus aureus (MRSA) and other gram-positive bacteria. It is used for the treatment of complicated skin and skin structure infections (cSSSI) caused by gram-positive bacteria like methicillin-susceptible or -resistant Staphylococcus aureus, vancomycin-susceptible Enterococcus faecalis, and Streptococcus pyogenes, Streptococcus agalactiae, or Streptococcus anginosus group. It is also used for the treatment of adult patients with hospital-acquired bacterial pneumonia (HAP) and ventilator-associated bacterial pneumonia (VAP), known or suspected to be caused by susceptible isolates of Staphylococcus aureus (including methicillin-susceptible and methicillin-resistant S. aureus). Telavancin prevents polymerization of N-acetylmuramic acid (NAM) and N-acetylglucosamine (NAG) and cross-linking of peptidoglycan by binding to D-Ala-D-Ala. As a result, inhibition of bacterial cell wall synthesis occurs. Furthermore, telavancin disrupts membrane potential and cell permeability as a result of the lipophillic side chain moiety. This additional bactericidal mechanism is what sets telavancin apart from vancomycin.

Genes in the diagram:
pbp3

Compounds and other labels in the diagram:
Peptide; Protein